Glycine biosynthesis in Streptomyces avermitilis (strain ATCC 31267 / DSM 46492 / JCM 5070 / NBRC 14893 / NCIMB 12804 / NRRL 8165 / MA-4680)

Class: Amino-acid biosynthesis

Sub-pathway: glycine from L-serine
Step 1 of 1: Serine hydroxymethyltransferase, gene glyA (SAV_2775), UniProt Q82JI0, EC 2.1.2.1
  (6R)-5,10-methylene-5,6,7,8-tetrahydrofolate + glycine + H2O = (6S)-5,6,7,8-tetrahydrofolate + L-serine [RHEA:15481]
  Cofactors: pyridoxal 5'-phosphate
  Location: Cytoplasm
  Evidence for the pathway: by sequence model
